A KEGG ortholog group

[Pathways]
Neuroactive ligand-receptor interaction (map04080)
Neuroactive ligand signaling (map04082)

[Functional classification]
KEGG Orthology (KO) > Brite Hierarchies > Protein families: signaling and cellular processes > G protein-coupled receptors
G protein-coupled receptors > Rhodopsin family > Base and nucleoside > Purine / pyrimidine

This ortholog is P2Y purinoceptor 11.
KEGG ortholog K08387
Symbol: P2RY11

[Genes in model organisms]
Homo sapiens (human): P2RY11
Danio rerio (zebrafish): p2ry11

[Cross-references]
GO: 0045028

[References]
Communi D et al. Cloning of a human purinergic P2Y receptor coupled to phospholipase C and adenylyl cyclase. J Biol Chem 272:31969-73 (1997) PMID:9405388
